# 9-Riburonosylhypoxanthine
KEGG compound C11631

Properties
Formula: C10H10N4O6
Exact mass: 282.0600
Mol weight: 282.21

Reactions
Inosine + Oxygen <=> 9-Riburonosylhypoxanthine + H2O (R05821, EC 1.1.3.28)
2 5'-Oxoinosine + Oxygen <=> 2 9-Riburonosylhypoxanthine (R05822, EC 1.1.3.28)

Cross-references
PubChem: 13796
NIKKAJI: J2.734.892K
